A compound

Properties:
- Formula: C25H40N7O20P3S
- Exact mass: 883.1262
- Mol weight: 883.61

Reactions:
- Succinyl-CoA + (S)-Malate <=> Succinate + this compound (R00406, EC 2.8.3.22)
- this compound <=> Acetyl-CoA + Glyoxylate (R00473, EC 4.1.3.24)
- ATP + (S)-Malate + CoA <=> ADP + Orthophosphate + this compound (R01256, EC 6.2.1.9)
- this compound + H2O <=> (S)-Malate + CoA (R10612, EC 3.1.2.30)

Pathways:
- Glyoxylate and dicarboxylate metabolism (map00630)
- Methane metabolism (map00680)
- Carbon fixation pathways in prokaryotes (map00720)
- Metabolic pathways (map01100)
- Microbial metabolism in diverse environments (map01120)
- Carbon metabolism (map01200)

Modules:
- Formaldehyde assimilation, serine pathway (M00346)
- Ethylmalonyl pathway (M00373)
- 3-Hydroxypropionate bi-cycle (M00376)
- Methylaspartate cycle (M00740)

Classification:
- Lipids > FA  Fatty acyls > FA07 Fatty esters > FA0705 Fatty acyl CoAs

Name of this compound: L-Malyl-CoA
KEGG compound C04348
Also called: (S)-Malyl-CoA; Malyl-CoA; (3S)-3-Carboxy-3-hydroxypropanoyl-CoA; (3S)-3-Carboxy-3-hydroxypropionyl-CoA

Cross-references:
- PubChem: 6997
- ChEBI: 15454
- LIPIDMAPS: LMFA07050115 LMFA07050348
- NIKKAJI: J2.750.198B
